MNXR132048: reaction in the MetaNetX namespace

Reaction: Peptide (MNXM1104003) + ATP (MNXM3) = Phosphopeptide (MNXM168892) + ADP (MNXM40333)
Not balanced or not checked.
EC numbers: 2.7.10.2 (non-specific protein-tyrosine kinase); 2.7.11.1 (non-specific serine/threonine protein kinase); 2.7.11.12 (cGMP-dependent protein kinase); 2.7.11.13 (protein kinase C); 2.7.11.17 (calcium/calmodulin-dependent protein kinase)

The same reaction in each source database:
- SABIO-RK 13445: ATP + Peptide = ADP + Phosphopeptide
